EC 1.2.1.69: fluoroacetaldehyde dehydrogenase

Class: Oxidoreductases (EC 1.-.-.-) > Acting on the aldehyde or oxo group of donors (EC 1.2.-.-) > With NAD(+) or NADP(+) as acceptor (EC 1.2.1.-)
Reaction catalysed:
- fluoroacetaldehyde + NAD(+) + H2O = fluoroacetate + NADH + 2 H(+)
Rhea reactions: fluoroacetaldehyde + NAD(+) + H2O = fluoroacetate + NADH + 2 H(+) (RHEA:16677)
Comments:
- The enzyme from Streptomyces cattleya has a high affinity for fluoroacetate and glycolaldehyde but not for acetaldehyde.

Swiss-Prot proteins (1 in 1 organisms):
- Streptantibioticus cattleyicolor (strain ATCC 35852 / DSM 46488 / JCM 4925 / NBRC 14057 / NRRL 8057) (Streptomyces cattleya): SCAT_0945 (F8JX40)
